Organism: Saccharomyces cerevisiae (strain ATCC 204508 / S288c) (Baker's yeast)

Sub-pathway: geranylgeranyl diphosphate from farnesyl diphosphate and isopentenyl diphosphate
Step 1 of 1: Geranylgeranyl pyrophosphate synthase BTS1, gene BTS1 (YPL069C), UniProt Q12051, EC 2.5.1.-, 2.5.1.1, 2.5.1.29, 2.5.1.10
  isopentenyl diphosphate + dimethylallyl diphosphate = (2E)-geranyl diphosphate + diphosphate [RHEA:22408]
  isopentenyl diphosphate + (2E)-geranyl diphosphate = (2E,6E)-farnesyl diphosphate + diphosphate [RHEA:19361]
  isopentenyl diphosphate + (2E,6E)-farnesyl diphosphate = (2E,6E,10E)-geranylgeranyl diphosphate + diphosphate [RHEA:17653] PMID:7665600
  Cofactors: Mg(2+)
  Location: Cytoplasm
  Function: Catalyzes the trans-addition of the 3 molecules of IPP onto DMAPP to form geranylgeranyl pyrophosphate. Required for the membrane attachment of YPT1 and SEC4. May be involved in vesicle trafficking and protein sorting.

Pathway: geranylgeranyl diphosphate biosynthesis (isoprenoid biosynthesis) in Saccharomyces cerevisiae (strain ATCC 204508 / S288c) (Baker's yeast).
